Pathway figure: Novel Insight into the Role of the Kiss1/GPR54 System in Energy Metabolism in Major Metabolic Organs
Paper: Novel Insight into the Role of the Kiss1/GPR54 System in Energy Metabolism in Major Metabolic Organs. Xuehan Li, et al. Cells. 2022 Oct;11(19):3148. PMC9562001, F4
Candidate Mus musculus genes, from OCR of the figure and alias matching: Acc, ap, Apk

Caption: The hypothesis between the Kiss1/GPR54 system in skeletal muscle and exercise capacity. (a) Kisspeptin regulates Ca2+ concentration in skeletal muscle to promote proliferation and differentiation via the PLC-MAPK/IP-3 pathway. (b) Kisspeptin inhibits ACC in skeletal muscle to promote mitochondrial activity by APMK and PGC1α.
